Compound: Variediene
KEGG compound C22844
Also called: (3aR,3bS,6E,10Z,11aR)-3,3,6,10,11a-Pentamethyl-2,3,3a,3b,4,5,8,9,11,11a-decahydro-1H-cyclonona[a]pentalene

## Properties
  Formula: C20H32
  Exact mass: 272.2504
  Mol weight: 272.47

## Reactions
  Geranylgeranyl diphosphate <=> Variediene + Diphosphate (R13234, EC 4.2.3.218)

## Cross-references
  PubChem: 497620197
